1,4-Dihydroxy-6-naphthoate <=> Menaquinone
KEGG reaction R08596

[Equation]
1,4-Dihydroxy-6-naphthoate <=> Menaquinone

[Compounds]
Menaquinone (C00828, C16H16O2(C5H8)n)
1,4-Dihydroxy-6-naphthoate (C17018, C11H8O4)

[Substrate-product pairs]
Menaquinone / 1,4-Dihydroxy-6-naphthoate (RC02366)

[Pathways]
Ubiquinone and other terpenoid-quinone biosynthesis (map00130)
Biosynthesis of secondary metabolites (map01110)
Biosynthesis of cofactors (map01240)

[Comment]
incomplete reaction
multi-step reaction

[References]
Hiratsuka T et al. An alternative menaquinone biosynthetic pathway operating in microorganisms. Science 321:1670-3 (2008) PMID:18801996
